PTPN6
Organism: Homo sapiens
Identifier: P29350
Protein name: Tyrosine-protein phosphatase non-receptor type 6

Regulation collected from pathway and interaction resources:
PTPN6 (Tyrosine-protein phosphatase non-receptor type 6) acts on PTPN6 [CancerCellMap, HINT, HPRD, NetPath, SPIKE; PMID 7518460, 23296072, 23514039, 11920268, 8574854, 9151699, 9531263, 9842885, 9973385, 10835420, 10903736, 11356834, 11714803, 11812650, 14500659, 19171907, 7539038, 7618087, 9065461, 9162089, 9520455, 9528781]
LCK (Tyrosine-protein kinase Lck) activates PTPN6 [BioGRID, HINT, HPRD, HPRD-phos, IntAct, Kinexus, PhosphoNetworks, PhosphoPoint, PhosphoSite, RLIMS-P, SIGNOR, SPIKE, Sparser, TCRcuration, Wang, iPTMnet, phosphoELM; PMID 11294838, 8114715, 10617656, 16497976, 7512963, 10488096, 10574931, 12468540, 8692915, 19167335, 14699166, 14757045, 23071622, 32439954, 16189514, 12459785, 16231973, 23109003]
LYN (Tyrosine-protein kinase Lyn) activates PTPN6 [Adhesome, BioGRID, HINT, HPRD, HPRD-phos, NetPath, NetworKIN, PhosphoPoint, PhosphoSite, REACH, SIGNOR, Sparser, Wang, dbPTM, iPTMnet; PMID 10574931, 19171907, 22624718, 10488096, 12468540, 8114715, 8692915, 11042209, 14699166, 14757045, 17570479, 28811476, 30116247, 30941127, 31057544, 32637990, 18083107, 19690332]
SRC (Proto-oncogene tyrosine-protein kinase Src) activates (majority of sources) or inhibits PTPN6 [Adhesome, BEL-Large-Corpus, BioGRID, HINT, HPRD, InnateDB, Kinexus, Li2012, PhosphoPoint, PhosphoSite, SIGNOR, Wang, iPTMnet, phosphoELM; PMID 9261115, 14699166, 10871605, 12468645, 8647855, 10488096, 10574931, 12468540, 14757045, 7512963, 8114715, 8692915, 14551136, 16649996, 17675340, 25535246, 34010642, 15212693]
ABL1 (Tyrosine-protein kinase ABL1) activates PTPN6 [Adhesome, HPRD, HPRD-phos, PhosphoPoint, PhosphoSite, SIGNOR, SPIKE, Wang, iPTMnet, phosphoELM; PMID 8692915, 10488096, 10574931, 12468540, 16497976, 7512963, 8114715, 14699166, 14757045, 20841568]
INSR (Insulin receptor) activates PTPN6 [Adhesome, HPRD, HPRD-phos, Kinexus, NetworKIN, PhosphoPoint, PhosphoSite, SIGNOR, Sparser, Wang, iPTMnet, phosphoELM; PMID 12468540, 7512963, 8114715, 8692915, 16497976, 14699166, 14757045, 17570479, 18377662]
SIRPA (Tyrosine-protein phosphatase non-receptor type substrate 1) inhibits PTPN6 [Adhesome, BioGRID, HINT, HPRD, Lit-BM-17, SPIKE; PMID 10660565, 10660620, 16920950, 17954568, 18233962, 14662855, 8943344, 9632768, 16189514]
SYK (Tyrosine-protein kinase SYK) inhibits PTPN6 [Adhesome, HINT, HPRD, InnateDB, PhosphoPoint, SPIKE; PMID 10072516, 10458769, 10592173, 10747947, 11356834, 12763134, 10871605, 16189514]
CD22 (B-cell receptor CD22) activates PTPN6 [BioGRID, HINT, HPRD, InnateDB, KEGG, NetPath, SPIKE, Wang; PMID 11356834, 8627166, 9890995, 15588985, 7618087, 11551923, 17145710]
EGFR (Epidermal growth factor receptor) acts on PTPN6 [CancerCellMap, HINT, HPRD, NetPath, PhosphoPoint, SPIKE, Wang; PMID 7518460, 7673163, 22973453, 25187647, 28065597, 9733788, 9287352]
KDR (Vascular endothelial growth factor receptor 2) acts on PTPN6 [HINT, HPRD, PhosphoPoint, SIGNOR; PMID 18377662, 28065597, 16453023, 9405464, 18840653]
EPOR (Erythropoietin receptor) activates PTPN6 [Cui2007, DOMINO, HINT, HPRD, IntAct, SPIKE, Wang; PMID 7228577, 7528577, 7889566, 7528537]
KIR2DL3 (Killer cell immunoglobulin-like receptor 2DL3) activates PTPN6 [DOMINO, HINT, HPRD, IntAct, KEGG, Lit-BM-17, SPIKE, Wang; PMID 9148918, 8574854, 8648092, 8691154]
KIT (Mast/stem cell growth factor receptor Kit) acts on PTPN6 [HINT, HPRD, LMPID, NetPath, PhosphoPoint, SPIKE, Wang; PMID 12614164, 7684496, 9528781, 23416972]
PDCD1 (Programmed cell death protein 1) activates PTPN6 [KEGG, KEGG-MEDICUS, TCRcuration, Wang; PMID 11160222, 15240681, 15358536, 23109003]
TYK2 (Non-receptor tyrosine-protein kinase TYK2) acts on PTPN6 [HPRD, InnateDB, PhosphoPoint, SPIKE; PMID 7629131, 8780698, 8524272, 16189514]
ZAP70 (Tyrosine-protein kinase ZAP-70) acts on PTPN6 [HPRD, InnateDB, PhosphoPoint, SPIKE; PMID 10458769, 8638162, 12763134, 16189514]
GAB2 (GRB2-associated-binding protein 2) activates PTPN6 [Cui2007, HPRD, NetPath, SPIKE, Wang; PMID 11812650, 11895767, 19171907]
JAK1 (Tyrosine-protein kinase JAK1) acts on PTPN6 [HPRD, InnateDB, PhosphoPoint, Wang; PMID 7629131, 9520455, 8524272]
MAPK1 (Mitogen-activated protein kinase 1) inhibits PTPN6 [TCRcuration; PMID 12459785, 16231973, 23109003]
MAPK3 (Mitogen-activated protein kinase 3) inhibits PTPN6 [TCRcuration; PMID 12459785, 16231973, 23109003]
PRKCA (Protein kinase C alpha type) activates (majority of sources) or inhibits PTPN6 [Adhesome, HPRD, Kinexus, PhosphoNetworks, PhosphoPoint, PhosphoSite, SIGNOR, Wang, iPTMnet, phosphoELM; PMID 11781100, 15269224, 25876760]
SIGLEC10 (Sialic acid-binding Ig-like lectin 10) activates PTPN6 [HPRD, InnateDB, KEGG, Wang; PMID 12163025, 11328818, 11733002]
VAV1 (Proto-oncogene vav) inhibits PTPN6 [Adhesome, HPRD, SPIKE; PMID 10592173, 8632004, 16189514]
CBL (E3 ubiquitin-protein ligase CBL) inhibits PTPN6 [Adhesome, HPRD; PMID 11157475, 12176909]
CTLA4 (Cytotoxic T-lymphocyte protein 4) acts on PTPN6 [KEGG, TCRcuration, Wang; PMID 23109003, 9256472]
FYN (Tyrosine-protein kinase Fyn) activates PTPN6 [NetworKIN, SIGNOR, Sparser; PMID 17570479, 28811476]
JAK2 (Tyrosine-protein kinase JAK2) activates PTPN6 [BioGRID, HPRD, InnateDB, PhosphoPoint, Wang; PMID 10772872, 8943354]
PAG1 (Phosphoprotein associated with glycosphingolipid-enriched microdomains 1) acts on PTPN6 [HPRD, Sparser; PMID 10790433, 23848432]
PECAM1 (Platelet endothelial cell adhesion molecule) activates PTPN6 [HINT, HPRD, KEGG, Lit-BM-17; PMID 10350061, 9774457]
PTK2B (Protein-tyrosine kinase 2-beta) acts on PTPN6 [Adhesome, HPRD, PhosphoPoint; PMID 10521452, 10747947]
ROS1 (Proto-oncogene tyrosine-protein kinase ROS) acts on PTPN6 [DOMINO, HINT, HPRD, IntAct, Lit-BM-17, PhosphoPoint, SPIKE; PMID 17416557, 11266449]
ACTN1 (Alpha-actinin-1) inhibits PTPN6 [Adhesome, HPRD; PMID 15070900]
BCR (Breakpoint cluster region protein) acts on PTPN6 [HPRD, PhosphoPoint; PMID 9211920]
CAPN1 (Calpain-1 catalytic subunit) inhibits PTPN6 [Adhesome, Wang; PMID 9813145]
CD247 (T-cell surface glycoprotein CD3 zeta chain) activates PTPN6 [HPRD, Wang; PMID 14672952]
CDK2 (Cyclin-dependent kinase 2) inhibits PTPN6 [RLIMS-P, SIGNOR, iPTMnet; PMID 18617527]
FAS (Tumor necrosis factor receptor superfamily member 6) activates PTPN6 [Cui2007, HPRD, Wang; PMID 11786908]
FCRL3 (Fc receptor-like protein 3) activates PTPN6 [SIGNOR; PMID 12051764]
FLT3 (Receptor-type tyrosine-protein kinase FLT3) acts on PTPN6 [HPRD, PhosphoPoint; PMID 15831474]
JAK3 (Tyrosine-protein kinase JAK3) acts on PTPN6 [HPRD, PhosphoPoint, Wang; PMID 9520455]
KIR2DL1 (Killer cell immunoglobulin-like receptor 2DL1) activates PTPN6 [Cui2007, InnateDB, KEGG, Wang; PMID 18574028]
KIR2DL5A (Killer cell immunoglobulin-like receptor 2DL5A) activates PTPN6 [HPRD, Wang; PMID 15187115]
KIR3DL1 (Killer cell immunoglobulin-like receptor 3DL1) activates PTPN6 [InnateDB, KEGG, Wang; PMID 15187115]
KLRC1 (NKG2-A/NKG2-B type II integral membrane protein) activates PTPN6 [HPRD, Wang; PMID 9485206]
MAP3K4 (Mitogen-activated protein kinase kinase kinase 4) acts on PTPN6 [PhosphoPoint, SPIKE; PMID 15601262]
NFYA+NFYB+NFYC complex inhibits PTPN6 [SPIKE; PMID 11376946]
NTRK1 (High affinity nerve growth factor receptor) acts on PTPN6 [PhosphoPoint, SPIKE; PMID 15557341]
PRKCD (Protein kinase C delta type) activates PTPN6 [HPRD, PhosphoPoint, Wang; PMID 11723252]
PRKCQ (Protein kinase C theta type) inhibits (majority of sources) or activates PTPN6 [SIGNOR, Wang; PMID 35258455]
PRKD1 (Serine/threonine-protein kinase D1) activates PTPN6 [Sparser, Wang; PMID 29883688]
PRKG2 (cGMP-dependent protein kinase 2) activates PTPN6 [PhosphoSite, SIGNOR; PMID 21177494]
PTPN1 (Tyrosine-protein phosphatase non-receptor type 1) acts on PTPN6 [DEPOD; PMID 21123182]
VAV2 (Guanine nucleotide exchange factor VAV2) inhibits PTPN6 [Adhesome; PMID 10592173]
VAV3 (Guanine nucleotide exchange factor VAV3) inhibits PTPN6 [Adhesome, Cui2007, Wang; PMID 10592173]
Signalling regulators without a cited paper, each acts on PTPN6: A0A173G4P4 [iPTMnet]
Signalling regulators without a cited paper, each activates PTPN6: B2M, CD3D, CD3E, CD3G, CD4, CD8A, CD8B, EGF, EPO, FCGR2A, GNB1, GNG2, HLA-A, HLA-DRA, HLA-DRB1, IL2, KIR2DL2, KIR2DL4, KLRC2, KLRC3, KLRC4, KLRD1, PRKCE, SST [Wang]; GEM, ITGA2, KIR2DL5B, SIRPB1, UQCC6 [KEGG]; KIR3DL2 [KEGG, Wang]
Signalling regulators without a cited paper, each inhibits PTPN6: CAPN2 [Wang]
STAT3 (Signal transducer and activator of transcription 3) represses transcription of PTPN6 [ExTRI, NTNU.Curated, TRRUST, DoRothEA confidence D; PMID 14630083, 15870198, 16825495, 18331586, 21792937, 24058781]
JUN (Transcription factor Jun) induces transcription of PTPN6 [ExTRI, GEREDB, NTNU.Curated; PMID 11278771]
NFKB1 (Nuclear factor NF-kappa-B p105 subunit) induces transcription of PTPN6 [ENCODE-proximal, TRRUST, DoRothEA confidence D; PMID 18948549]
NPM1 (Nucleophosmin) induces transcription of PTPN6 [TRRUST; PMID 16825495]
PKNOX1 (Homeobox protein PKNOX1) induces transcription of PTPN6 [JASPAR, SIGNOR, TRRUST, DoRothEA confidence A; PMID 20864515]
RELA (Transcription factor p65) induces transcription of PTPN6 [TRRUST, DoRothEA confidence D; PMID 18948549]
RFX1 (MHC class II regulatory factor RFX1) induces transcription of PTPN6 [ExTRI, NTNU.Curated; PMID 21719561]
TFAP4 (Transcription factor AP-4) induces transcription of PTPN6 [ExTRI, NTNU.Curated; PMID 21719561]
USF1 (Upstream stimulatory factor 1) induces transcription of PTPN6 [RegNetwork, TRED, TRRUST, DoRothEA confidence A; PMID 12071971]
USF2 (Upstream stimulatory factor 2) induces transcription of PTPN6 [RegNetwork, TRED, TRRUST, DoRothEA confidence A; PMID 12071971]
92577 inhibits PTPN6 [SIGNOR; PMID 19233143]
Small molecules without a cited paper, each acts on PTPN6: 216239 [CancerDrugsDB]
Phosphorylation at Tyr536 by INSR [HPRD, KEA, PhosphoSite, SIGNOR, Sparser, phosphoELM; PMID 16497976, 7512963, 12468540, 14699166, 14757045, 8114715, 8692915, 18377662]; ABL1 [HPRD, KEA, PhosphoSite, SIGNOR, phosphoELM; PMID 16497976, 7512963, 12468540, 14699166, 14757045, 8114715, 8692915]; LCK [HPRD, KEA, PhosphoSite, SIGNOR, phosphoELM; PMID 16497976, 7512963, 12468540, 14699166, 14757045, 8114715, 8692915]; SRC [HPRD, KEA, Li2012, PhosphoSite, SIGNOR, phosphoELM; PMID 12468540, 14699166, 14757045, 7512963, 8114715, 8692915]; LYN [PhosphoSite, Sparser; PMID 28811476, 30941127, 31057544]
Phosphorylation at Tyr538 by LCK [HPRD, KEA; PMID 16497976, 8114715, 12468540, 14699166, 14757045, 7512963, 8692915]; INSR [HPRD, KEA; PMID 16497976, 8114715, 12468540, 14699166, 14757045, 7512963, 8692915]; ABL1 [KEA; PMID 12468540, 14699166, 14757045, 7512963, 8114715, 8692915]; SRC [KEA; PMID 12468540, 14699166, 14757045, 7512963, 8114715, 8692915]
Phosphorylation at Ser553 by PRKG2 [PhosphoSite, SIGNOR; PMID 21177494]
Phosphorylation at Ser556 by PRKG2 [PhosphoSite, SIGNOR; PMID 21177494]
Phosphorylation at Ser557 by PRKG2 [PhosphoSite, SIGNOR; PMID 21177494]
Phosphorylation at Tyr564 by LYN [HPRD, KEA, PhosphoSite, REACH, SIGNOR, Sparser, dbPTM; PMID 10488096, 10574931, 12468540, 8114715, 8692915, 14699166, 14757045, 17570479, 30116247, 32637990, 18083107, 19690332]; LCK [HPRD, KEA, PhosphoSite, RLIMS-P, SIGNOR, Sparser, phosphoELM; PMID 8114715, 10488096, 10574931, 12468540, 14699166, 14757045, 8692915, 23071622, 32439954]; SRC [BEL-Large-Corpus, KEA, Li2012, PhosphoSite, SIGNOR, phosphoELM; PMID 10488096, 10574931, 12468540, 14699166, 14757045, 8114715, 8692915, 15212693]; ABL1 [HPRD, KEA, SIGNOR, phosphoELM; PMID 10488096, 10574931, 12468540, 8114715, 8692915, 14699166, 14757045]
Phosphorylation at Tyr566 by ABL1 [KEA; PMID 10488096, 10574931, 12468540, 14699166, 14757045, 8114715, 8692915]; LCK [HPRD, KEA, PhosphoNetworks; PMID 8114715, 10488096, 10574931, 12468540, 14699166, 14757045, 8692915]; SRC [KEA; PMID 10488096, 10574931, 12468540, 14699166, 14757045, 8114715, 8692915]; LYN [KEA; PMID 10488096, 10574931, 12468540, 14699166, 14757045, 8114715, 8692915]
Phosphorylation at Ser591 by PRKCA [HPRD, KEA, PhosphoSite, SIGNOR, phosphoELM; PMID 15269224]
Phosphorylation at Ser593 by PRKCA [KEA, PhosphoNetworks; PMID 15269224]
Binding partners, no direction known: CAV1 [Adhesome, HPRD, SPIKE; PMID 12176037, 16189514]; CBLB [Cui2007, Wang]; CD5 [HPRD, NetPath, SPIKE, Wang; PMID 10082557, 10540344]; CEACAM1 [Adhesome, HPRD, InnateDB, SPIKE, Wang; PMID 18836450, 9867848, 16189514]; CITED1 [Cui2007, Wang]; CXCR4 [HPRD, SPIKE, Wang; PMID 10506573, 16189514]; DOK1 [Cui2007, HPRD, Wang; PMID 10585470]; ELK3 [Cui2007, Wang]; FCGR2B [HINT, HPRD, IntAct, Lit-BM-17, SPIKE, Wang; PMID 8577729, 9603468, 7716523, 9148918, 16189514]; GRB10 [Cui2007, Wang]; ITGB4 [Cui2007, Wang]; KHDRBS1 [HPRD, SPIKE, Wang; PMID 9045636, 17145710]; KRT18 [Cui2007, Wang]; LAIR1 [BioGRID, HINT, HPRD, InnateDB, IntAct, Lit-BM-17, SPIKE; PMID 15703304, 10660620, 10764762, 11160222, 11171044, 11328818, 10903717, 9285412, 16189514]; LILRB2 [BioGRID, HPRD, InnateDB; PMID 9531263, 9842885, 12163025]; LILRB4 [HPRD, InnateDB; PMID 9151699, 9973385, 12163025]; MYH9 [Adhesome, HPRD; PMID 12705885]; NOTCH1 [Cui2007, Wang]; PIAS2 [Cui2007, Wang]; PIK3R2 [NetPath, Wang; PMID 9065461]; PILRA [HPRD, InnateDB, Lit-BM-17, MPPI, SPIKE; PMID 10660620, 10903717, 11171044, 11328818, 17145710]; PILRB [HPRD, NetPath, SPIKE, Wang; PMID 9632768, 11812650]; PIP5K1C [Adhesome, Wang; PMID 15849189]; PTPN11 [Adhesome, Cui2007, HPRD, Wang; PMID 11812650, 8541543]; SOS1 [Adhesome, HPRD; PMID 8632004]; SPATA2 [HPRD, KEGG; PMID 11160222]; SSTR2 [HPRD, SPIKE; PMID 11920268, 9305905, 16189514]; TFG [DOMINO, HPRD, SPIKE; PMID 15557341]; TGFBR1 [Cui2007, Wang]; TGFBR2 [Cui2007, Wang]
Binding partners, no direction known: TLR10 [HPRD, InnateDB; PMID 16482509]; TNFRSF1A [HPRD, SPIKE; PMID 11786908, 16189514]; TRAF6 [HPRD, NetPath; PMID 14500659]; USP6NL [Cui2007, Wang]

Intercellular roles and location: extracellular, intracellular, ligand, secreted, transmembrane
SIGNOR pathways: Acute Myeloid Leukemia
NetPath pathways: B cell receptor (BCR); Epidermal growth factor receptor (EGFR); Ghrelin; Interleukin-2 (IL-2); Interleukin-3 (IL-3); Interleukin-4 (IL-4); Interleukin-5 (IL-5); Kit Receptor; Prolactin; Receptor activator of nuclear factor kappa-B ligand (RANKL); T Cell Receptor (TCR); Thymic stromal lymphopoietin (TSLP); Tumor necrosis factor (TNF) alpha
SignaLink pathways: B-cell receptor; JAK/STAT; T-cell receptor